ecm interaction
Organism: Homo sapiens
Source: ICELLNET, functional category of intercellular communication
Parent category: ligand

Members (23):
COL10A1, COL11A2, COL12A1, COL13A1, COL15A1, COL16A1, COL17A1, COL19A1, COL20A1, COL21A1, COL22A1, COL24A1, COL26A1, COL27A1, COL28A1, COL6A3, COL6A5, COL6A6, COL8A2, LAMA2, LAMA5, THBS1, VCAN